A KEGG ortholog group

Functional classification
  KEGG Orthology (KO) > Not Included in Pathway or Brite > Unclassified: metabolism > Lipid metabolism

The ortholog described above: glycopeptidolipid biosynthesis protein
KEGG ortholog K16227
Symbol: gplH

References
  Tatham E et al. Production of mycobacterial cell wall glycopeptidolipids requires a member of the MbtH-like protein family. BMC Microbiol 12:118 (2012) PMID:22726990
